Insulin receptor signaling pathway including ROS influence
The etiology of oxidative stress in insulin resistance. Samantha Hurrle, et al. Biomed J. 2017 Oct;40(5):257-262. PMC6138814, F1

Insulin receptor signaling pathway including ROS influence. The normal pathway begins with insulin binding insulin tyrosine kinase receptor. The insulin receptor phosphorylates insulin receptor substrate-1 (IRS-1) which in turn phosphorylates PI3-kinase. PI3-kinase then phosphorylates PIP2 which then activates Akt , eventually leading to glucose transporter 4 (GLUT4) translocation to the plasma membrane of skeletal muscle cells and adipocytes, thus allowing the cell to absorb extracellular glucose, lowering interstitial glucose levels and thus plasma glucose concentration. Abbreviations used: PIP2 and PIP3: phosphatidylinositol species; Rac: Rac GTPase; ROS: Reactive oxygen species; JNK1: c-Jun N-terminal kinase 1; CK-2: Casein kinase 2; NF-kB: nuclear factor kB; IF-kB: Inhibitory factor kB; p38 MAPK: p38 mitogen activated protein kinase; Akt: protein kinase B.

Possible Homo sapiens genes, matched automatically to the figure's text: AKT1, MAPK8, CSNK2A2, CSNK2B, AKT3, CSNK2A1, NOX4, MAPK14, SLC2A1, RAC3, AKT2, MAPK12, MAPK11, MAPK13, SLC2A4, RAC1, RHOG, NFKB1, MAPK1, MAPK3, IRS1, RAC2, MAPK9, MAPK10
